One subsystem of iYali, a genome-scale metabolic model of Yarrowia lipolytica: 19 reactions and 25 genes.

reaction | equation | compartment | EC | gene rule | PMID
diacylglycerol pyrophosphate phosphatase | phosphatidate + H2O => diglyceride + phosphate | endoplasmic reticulum membrane | 3.1.3.4 | YALI0D27016g | -
diacylglycerol acyltransferase | diglyceride + acyl-CoA => CoA + triglyceride | endoplasmic reticulum membrane | 2.3.1.20 | YALI0E32769g | -
PE diacylglycerol acyltransferase | diglyceride + phosphatidylethanolamine <=> 1-acylglycerophosphoethanolamine + triglyceride | endoplasmic reticulum membrane | 2.3.1.158 | YALI0E16797g | 22345606
PC diacylglycerol acyltransferase | diglyceride + phosphatidylcholine <=> 1-acylglycerophosphocholine + triglyceride | endoplasmic reticulum membrane | 2.3.1.158 | YALI0E16797g | 22345606
diacylglycerol pyrophosphate phosphatase | phosphatidate + H2O => diglyceride + phosphate | vacuolar membrane | 3.1.3.4 | YALI0B14531g | -
diacylglycerol pyrophosphate phosphatase | phosphatidate + H2O => diglyceride + phosphate | Golgi membrane | 3.1.3.4 | YALI0B14531g | -
glycerol dehydrogenase (NADP-dependent) | glycerol + NADP(+) => glycerone + H+ + NADPH | cytoplasm | 1.1.1.156 | YALI0A15906g or YALI0B07117g or YALI0B21780g or YALI0C09119g or YALI0C13508g or YALI0D04092g or YALI0E18348g or YALI0F06974g or YALI0F18590g | 11113971
dihydroxyacetone kinase | ATP + glycerone => ADP + dihydroxyacetone phosphate + H+ | cytoplasm | 2.7.1.28, 2.7.1.29 | YALI0E20691g or YALI0F09273g | -
glycerol kinase | ATP + glycerol => ADP + glycerol 3-phosphate + H+ | cytoplasm | 2.7.1.30 | YALI0F00484g | -
glycerol-3-phosphate/dihydroxyacetone phosphate acyltransferase | acyl-CoA + glycerol 3-phosphate => 1-acyl-sn-glycerol 3-phosphate + CoA | lipid particle | 2.3.1.15 | YALI0C00209g | -
DAG lipase, mitochondrion | diglyceride + H2O => 1-monoglyceride + fatty acid + H+ | mitochondrion | 3.1.1.3 | YALI0E31515g | 22345606
lysoPE acyltransferase, lipid particle | 1-acylglycerophosphoethanolamine + acyl-CoA => phosphatidylethanolamine + CoA | lipid particle | 3.1.1.3 | YALI0D16379g | 20016004
extracellular tributyrin hydrolysis | tributyrin + H2O => dibutyrin + butyrate | extracellular | 3.1.1.3 | YALI0A20350g | -
extracellular dibutyrin hydrolysis | dibutyrin + H2O => monobutyrate + butyrate | extracellular | 3.1.1.34 | YALI0A20350g | -
extracellular monobutyrate hydrolysis | monobutyrate + H2O => glycerol + butyrate | extracellular | - | YALI0D19184g and YALI0B09361g | -
diacylglycerol acyltransferase | diglyceride + acyl-CoA <=> triglyceride + CoA | lipid particle | 2.3.1.20 | YALI0E32769g | -
triacylglycerol lipase | triglyceride + H2O => fatty acid + diglyceride + H+ | lipid particle | 3.1.1.3 | YALI0D17534g or YALI0F10010g | -
DAG lipase, lipid particle | diglyceride + H2O => fatty acid + 1-monoglyceride + H+ | lipid particle | 3.1.1.3 | YALI0D16379g | 22345606
MAG lipase | 1-monoglyceride + H2O => fatty acid + H+ + glycerol | lipid particle | 3.1.1.23 | YALI0C14520g | 22345606

Subsystem: Glycerolipid metabolism